MNXR105559: Amino Acid-Polyamine-Organocation (APC)

Reaction: L-homoserine [side 1] + L-methionine [side 2] = L-homoserine [side 2] + L-methionine [side 1]
Mass and charge balanced. Transport between compartments.
Compounds:
- L-homoserine (MNXM353; chebi:57476), C4H9NO3, charge 0, SMILES [NH3+][C@@H](CCO)C(=O)[O-]
- L-methionine (MNXM738804; chebi:57844), C5H11NO2S, charge 0, SMILES CSCC[C@H]([NH3+])C(=O)[O-]
EC numbers: 2.A.3.8.1

The same reaction in each source database:
- BiGG r1606 (Amino Acid-Polyamine-Organocation (APC)): L-Methionine [cytosol] + L-Homoserine [extracellular] = L-Homoserine [cytosol] + L-Methionine [extracellular]
- VMH r1606: L-homoserine [cytosol] + L-methionine [extracellular] => L-methionine [cytosol] + L-homoserine [extracellular]
